Pathway figure: Postulated relationship between IL-1B/IL-1RA axis and autophagy signaling pathway in invasive bladder cancer
Paper: Interleukin-1β/Interleukin (IL)-1-Receptor-Antagonist (IL1-RA) Axis in Invasive Bladder Cancer—An Exploratory Analysis of Clinical and Tumor Biological Significance. Marko Vukovic, et al. Int J Mol Sci. 2024 Feb;25(4). PMC10889501, F4
Candidate Homo sapiens genes, from OCR of the figure and alias matching: PDK1, TSC1, MTOR, TSC2

Caption: Postulated relationship between IL-1β/IL-1RA axis and autophagy signaling pathway in invasive bladder cancer. IL-interleukin, PIK3/AKT/mTOR—Phosphoinositidylinositol-3-Kinase/Proteinkinase B/mammalian Target of Rapamycin signaling pathway, PDK phosphoinositide-dependent protein kinase-1, TSC1/TSC2—Tuberous Sclerosis Complex 1 and 2, and p85—protein, the regulatory subunit of PI3K [12,13]
